Relations of Homo sapiens SMARCE1 in Comparative Toxicogenomics Database, through Pathway Commons
Pathway Commons computed the links between genes from records about chemicals. Many just mean that two genes share a chemical or a treatment in the cited papers.

SMARCE1 has its expression controlled by FGF2 [PMID 37664457]; NOG [PMID 27188386].
SMARCE1 is affected by 3-methylcholanthrene [PMID 20348232]; CGP 52608 [PMID 28238834]; N(alpha)-methyl-L-tryptophan [PMID 31054353]; Resveratrol [PMID 23557933]; Zinc deficiency [PMID 22171008]; acrolein [PMID 32699268]; all-trans-retinoic acid [PMID 33167477]; alpha-pinene [PMID 32699268]; aristolochic acid A [PMID 33212167]; benzo[a]pyrene [PMID 21632981, 26238291, 27901495]; benzo[a]pyrene diol epoxide I [PMID 20382639]; caffeine [PMID 35688186]; copper(II) sulfate [PMID 19549813]; cyclosporin A [PMID 25562108, 27989131]; diazinon [PMID 22964155]; dorsomorphin [PMID 27188386]; doxorubicin [PMID 29803840]; ethyl methanesulfonate [PMID 23649840]; formaldehyde [PMID 23649840]; gallic acid [PMID 34408198]; hydrogen peroxide [PMID 20044591]; ivermectin [PMID 32959892]; lead(0) [PMID 28903495]; methylmercury chloride [PMID 27188386, 28001369]; ozone [PMID 32699268, 35430440].
SMARCE1 is affected by p-chloromercuribenzoic acid [PMID 26272509, 27188386]; paracetamol [PMID 21420995, 33387578]; phenethyl isothiocyanate; piroxicam [PMID 21858171]; promegestone [PMID 19609353]; sodium arsenite [PMID 34032870]; trichostatin A [PMID 24935251, 26272509, 27188386]; valproic acid [PMID 20546886, 21427059, 23179753, 25979313]; volatile organic compound [PMID 32699268]; vorinostat [PMID 27188386].
SMARCE1 is in a complex with AHR; PGR; RORA.